Pathway figure: Cardiac transcriptome profiling of diabetic Akita mice using microarray and next generation sequencing
Paper: Cardiac transcriptome profiling of diabetic Akita mice using microarray and next generation sequencing. Varun Kesherwani, et al. PLoS One. 2017;12(8):e0182828. PMC5570368, F7
Possible Homo sapiens genes, matched automatically to the figure's text: JUN, PPARG, PPARA, EP300

Caption: (A-E) Upstream regulators activated in Akita heart. (F-G) Upstream regulators suppressed in Akita heart.
